Peptidoglycan biosynthesis in an unnamed organism
Subsystem of Model Exported from COBRA Toolbox (BioModels MODEL2408040004), a genome-scale metabolic model of an unnamed organism. It holds 2 reactions and 2 genes.

1. AMSU6, EC 2.5.1.7
   Phosphoenolpyruvate + UDP-N-acetyl-D-glucosamine => Orthophosphate + UDP-N-acetyl-3-(1-carboxyvinyl)-D-glucosamine  (cytoplasm)
   Genes: COBRAProtein109 [MELS_0908]

2. AMSU7, EC 1.3.1.98
   Hydron + NADPH + UDP-N-acetyl-3-(1-carboxyvinyl)-D-glucosamine => NADP+ + UDP-N-acetylmuramate  (cytoplasm)
   Genes: COBRAProtein110 [MELS_1495]